# transcriptional regulatory protein GAL4
KEGG ortholog K09241
Symbol: GAL4

## Genes in model organisms
  Saccharomyces cerevisiae (budding yeast): GAL4
